Muscimol
Rattus norvegicus, Comparative Toxicogenomics Database, MeSH D009118

Muscimol results in decreased expression of protein:
- Fshb, Lhb (PMID 29774754)
- Syn1 (PMID 21920406)

Muscimol binds to protein:
- Gabrb2, Gabrb3 (PMID 8397295)
- Gabrb1 (PMID 9661255)

Muscimol results in increased activity of protein:
- Gabrr3 (PMID 10635063)

Muscimol results in decreased expression of mRNA:
- Pomc (PMID 7937335)

Interactions in context:
- Muscimol inhibits the reaction [decamethrin results in increased expression of BDNF exon] (PMID 22079160)
- Muscimol inhibits the reaction [Cocaine results in increased expression of FOS protein] (PMID 16930414)
- Muscimol inhibits the reaction [Diethylhexyl Phthalate results in increased expression of FSHB protein] (PMID 29774754)
- alphaxalone promotes the reaction [Muscimol binds to GABRB2 protein] (PMID 8397295)
- GABRB2 protein binds to Muscimol (PMID 10591412)
- Pentobarbital affects the reaction [GABRB2 protein binds to Muscimol] (PMID 10591412)
- Pentobarbital promotes the reaction [Muscimol binds to GABRB2 protein] (PMID 8397295)
- alphaxalone promotes the reaction [Muscimol binds to GABRB3 protein] (PMID 8397295)
- Pentobarbital promotes the reaction [Muscimol binds to GABRB3 protein] (PMID 8397295)
- Muscimol affects the reaction [bisphenol A affects the secretion of GNRH1 protein] (PMID 26950200)
- Muscimol promotes the reaction [methyl tert-butyl ether results in decreased phosphorylation of MAPK1 protein] (PMID 19344668)
- Muscimol promotes the reaction [methyl tert-butyl ether results in decreased phosphorylation of MAPK3 protein] (PMID 19344668)
- Muscimol promotes the reaction [Pentobarbital results in decreased expression of POMC mRNA] (PMID 7937335)

Effects on cell and tissue processes:
- Muscimol inhibits the reaction [[Diethylhexyl Phthalate affects gamma-aminobutyric acid metabolic process] which results in decreased abundance of gamma-Aminobutyric Acid], in Hypothalamus (PMID 29774754)
- Bicuculline inhibits the reaction [Muscimol promotes the reaction [(3R)-((2,3-dihydro-5-methyl-3-((4-morpholinyl)methyl)pyrrolo-(1,2,3-de)-1,4-benzoxazin-6-yl)(1-naphthalenyl))methanone results in decreased memory]], in Central Amygdaloid Nucleus (PMID 26368844)
- Muscimol promotes the reaction [(3R)-((2,3-dihydro-5-methyl-3-((4-morpholinyl)methyl)pyrrolo-(1,2,3-de)-1,4-benzoxazin-6-yl)(1-naphthalenyl))methanone results in decreased memory], in Central Amygdaloid Nucleus (PMID 26368844)
- Muscimol results in increased negative regulation of heart rate, in Heart (PMID 24842837)
- Muscimol results in increased negative regulation of systemic arterial blood pressure, in Arteries (PMID 24842837)
- Muscimol promotes the reaction [Sevoflurane results in increased negative regulation of transmission of nerve impulse], in CA1 Region, Hippocampal (PMID 9059206)
- Muscimol inhibits the reaction [Carbachol results in increased regulation of blood pressure], in Cardiovascular System (PMID 9874168)
- Muscimol results in decreased regulation of blood pressure, in Blood Vessels (PMID 3354717)
- Muscimol results in decreased regulation of heart rate, in Heart (PMID 3354717)
- Muscimol results in increased regulation of heart rate, in Cardiovascular System (PMID 8014372)
- Propranolol inhibits the reaction [Muscimol results in increased regulation of heart rate], in Cardiovascular System (PMID 8014372)
- Muscimol inhibits the reaction [[Diethylhexyl Phthalate affects testosterone biosynthetic process] which results in decreased abundance of Testosterone], in Plasma (PMID 29774754)
